EC 3.5.1.106: N-formylmaleamate deformylase (BRENDA)
Reaction: N-formylmaleamic acid + H2O = Maleamate + formate
Class: Hydrolases > Acting on carbon-nitrogen bonds, other than peptide bonds > In linear amides
Synonyms: NicD
KEGG pathways: Microbial metabolism in diverse environments; Nicotinate and nicotinamide metabolism
MetaCyc pathways: nicotinate degradation I; nicotine degradation II (pyrrolidine pathway); nicotine degradation III (VPP pathway); picolinate degradation

Protein in Pseudomonas putida: studied in [Jimenez 2008]
Natural substrates and products in Pseudomonas putida: N-formylmaleamic acid + H2O -> maleamate + formate (aerobic catabolism of nicotinic acid) [Jimenez 2008]
Substrates and products in Pseudomonas putida: N-formylmaleamic acid + H2O -> maleamate + formate (S101, D125, and H245 are essential for the enzyme activity, constituting the catalytic triad of the NicD deformylase) [Jimenez 2008]
Variants in Pseudomonas putida: D125A (mutation leads to a complete loss of the deformylase activity) [Jimenez 2008]; E221A (70% of wild-type deformylase acticity) [Jimenez 2008]; H245A (mutation leads to a complete loss of the deformylase activity) [Jimenez 2008]; S101A (mutation leads to a complete loss of the deformylase activity) [Jimenez 2008]
Subunits in Pseudomonas putida: x * 29000, SDS-PAGE [Jimenez 2008]; x * 29100, calculated from sequence [Jimenez 2008]
Molecular weight in Pseudomonas putida: 29000 Da (x * 29000, SDS-PAGE) [Jimenez 2008]; 29100 Da (x * 29100, calculated from sequence) [Jimenez 2008]
Cloning in Pseudomonas putida: expression in Escherichia coli [Jimenez 2008]
Names used in Pseudomonas putida: NicD [Jimenez 2008]

Protein in Pseudomonas putida KT 2240: studied in [Jimenez 2008]

References:
[Jimenez 2008] Jimenez, J.; Canales, A.; Jimenez-Barbero, J.; Ginalski, K.; Rychlewski, L.; Garcia, J.; Diaz, E. Deciphering the genetic determinants for aerobic nicotinic acid degradation: The nic cluster from Pseudomonas putida KT2440 (2008), Proc. Natl. Acad. Sci. USA, 105, 11329-11334.